diacylglycerol cholinephosphotransferase (Cholinephosphotransferase 1, CPT1, UniProt P17898)

Organism: Saccharomyces cerevisiae S288C
EC: 2.7.8.2

Reactions catalysed:
CDP-Choline + 1-O-Hexadecyl-2-O-acetyl-sn-glycerol => Cytidine monophosphate + 2-O-acetyl-1-O-hexadecyl-sn-glycero-3-phosphocholine
1-O-Hexadecyl-2-palmitoyl-sn-glycerol + CDP-Choline => 1-O-Palmityl-2-palmitoyl-rac-glycero-3-phosphocholine + Cytidine monophosphate
CDP-Choline + DG(16:0/16:0/0:0) => PC(16:0/16:0) + Cytidine monophosphate + Hydrogen Ion
CDP-Choline + DG(14:0/14:0/0:0) => Cytidine monophosphate + Hydrogen Ion + PC(14:0/14:0)
CDP-Choline + DG(10:0/10:0/0:0) => Cytidine monophosphate + Hydrogen Ion + PC(10:0/10:0)
CDP-Choline + DG(16:1(9Z)/16:1(9Z)/0:0) => Cytidine monophosphate + Hydrogen Ion + PC(16:1(9Z)/16:1(9Z))
CDP-Choline + DG(16:1(11Z)/16:1(11Z)/0:0) => Cytidine monophosphate + Hydrogen Ion + PC(16:1(11Z)/16:1(11Z))
CDP-Choline + DG(18:0/18:0/0:0) => Cytidine monophosphate + Hydrogen Ion + PC(18:0/18:0)
CDP-Choline + DG(18:1(9Z)/18:1(9Z)/0:0) => Cytidine monophosphate + Hydrogen Ion + PC(18:1(9Z)/18:1(9Z))
CDP-Choline + DG(14:0/14:0/0:0) => Cytidine monophosphate + Hydrogen Ion + PC(18:2(9Z,11Z)/18:2(9Z,11Z))
CDP-Choline + DG(20:4(5Z,8Z,11Z,14Z)/20:4(5Z,8Z,11Z,14Z)/0:0) => Cytidine monophosphate + Hydrogen Ion + PC(20:4(5Z,8Z,11Z,14Z)/20:4(5Z,8Z,11Z,14Z))
CDP-Choline + DG(18:2(9Z,11Z)/18:2(9Z,11Z)/0:0) => Cytidine monophosphate + Hydrogen Ion + PC(18:2(9Z,11Z)/18:2(9Z,11Z))

Function:
Catalyzes the final step in the CDP-choline route leading to phosphatidylcholin (PC). Preferentially uses CDP-monomethylethanolamine as aminoalcohol substrate. Shows highest activity toward di- and mono-unsaturated diacylglycerol species as lipid substrates. The CDP-choline pathway only contributes to net PC synthesis if exogenous choline is present. In its absence, this pathway recycles choline from PC turnover and may contribute to maintaining the proper PC species composition.